Organism: Homo sapiens
Category: Metabolite Pathway / Metabolic

Description
Vonoprazan is a drug that is not metabolized by the human body as determined by current research and biotransformer analysis. Vonoprazan passes through the liver and is then excreted from the body mainly through the kidney.

Proteins
Solute carrier organic anion transporter family member 1B1 (SLCO1B1, Q9Y6L6)

Compounds and other labels in the diagram
Liver

References
PMID 29126136, PMID 10358072, PMID 10601278, PMID 10644574

Pathway: Vonoprazan Drug Metabolism (SMP0130896, PW132564)